ANXA9: innate immunity interactions
Curated in InnateDB. Organism: Homo sapiens.

- APP interacts with ANXA9 (physical association). protein array, PMID 21832049